Participants:
- L-seryl-[protein]: GENERIC:9863; reactive part L-serine residue (CHEBI:29999)
- a fatty acyl-CoA [fatty acyl-CoA(4−)]: CHEBI:77636; formula C22H31N7O17P3SR, charge -4; SMILES *C(=O)SCCNC(=O)CCNC(=O)[C@H](O)C(C)(C)COP(=O)([O-])OP(=O)([O-])OC[C@H]1O[C@@H](n2cnc3c(N)ncnc32)[C@H](O)[C@@H]1OP(=O)([O-])[O-]
- O-fatty acyl-L-seryl-[protein]: GENERIC:17460; reactive part O-fatty acyl-L-serine residue (CHEBI:177286)
- CoA [coenzyme A(4−)]: CHEBI:57287; formula C21H32N7O16P3S, charge -4; SMILES CC(C)(COP(=O)([O-])OP(=O)([O-])OC[C@H]1O[C@@H](n2cnc3c(N)ncnc32)[C@H](O)[C@@H]1OP(=O)([O-])[O-])[C@@H](O)C(=O)NCCC(=O)NCCS
Reaction SMILES (left to right): *N[C@@H](CO)C(*)=O.*C(=O)SCCNC(=O)CCNC(=O)[C@H](O)C(C)(C)COP(=O)([O-])OP(=O)([O-])OC[C@H]1O[C@@H](N2C=NC3=C2N=CN=C3N)[C@H](O)[C@@H]1OP(=O)([O-])[O-]>>*N[C@@H](COC(*)=O)C(*)=O.CC(C)(COP(=O)([O-])OP(=O)([O-])OC[C@H]1O[C@@H](N2C=NC3=C2N=CN=C3N)[C@H](O)[C@@H]1OP(=O)([O-])[O-])[C@@H](O)C(=O)NCCC(=O)NCCS
Status: approved, chemically balanced.

Enzymes curated in Swiss-Prot (4 proteins, 4 organisms):
- Homo sapiens (Human): MBOAT4, Membrane-bound ghrelin O-acyltransferase MBOAT4 (Q96T53; physiological direction left-to-right; experimental; PMID:18443287)
- Danio rerio (Zebrafish) (Brachydanio rerio): mboat4, Membrane-bound ghrelin O-acyltransferase mboat4 (B1Q006; physiological direction left-to-right; by similarity)
- Mus musculus (Mouse): Mboat4, Membrane-bound ghrelin O-acyltransferase MBOAT4 (P0C7A3; physiological direction left-to-right; by similarity)
- Rattus norvegicus (Rat): Mboat4, Membrane-bound ghrelin O-acyltransferase MBOAT4 (B1Q005; physiological direction left-to-right; by similarity)

Literature: PMID:18443287

These participants make up RHEA:68272: L-seryl-[protein] + a fatty acyl-CoA = O-fatty acyl-L-seryl-[protein] + CoA
Gene Ontology function: GO:0016412 serine O-acyltransferase activity
General form of 9 reaction(s):
- L-seryl-[protein] + octanoyl-CoA = O-octanoyl-L-seryl-[protein] + CoA (RHEA:59964)
- decanoyl-CoA + L-seryl-[protein] = O-decanoyl-L-seryl-[protein] + CoA (RHEA:59972)
- L-seryl-[protein] + butanoyl-CoA = O-butanoyl-L-seryl-[protein] + CoA (RHEA:68276)
- pentanoyl-CoA + L-seryl-[protein] = O-pentanoyl-L-seryl-[protein] + CoA (RHEA:68280)
- hexanoyl-CoA + L-seryl-[protein] = O-hexanoyl-L-seryl-[protein] + CoA (RHEA:68284)
- heptanoyl-CoA + L-seryl-[protein] = O-heptanoyl-L-seryl-[protein] + CoA (RHEA:68288)
- nonanoyl-CoA + L-seryl-[protein] = O-nonanoyl-L-seryl-[protein] + CoA (RHEA:68292)
- L-seryl-[protein] + dodecanoyl-CoA = O-dodecanoyl-L-seryl-[protein] + CoA (RHEA:68296)
- L-seryl-[protein] + tetradecanoyl-CoA = O-tetradecanoyl-L-seryl-[protein] + CoA (RHEA:68300)
